Mir466f-4 (MGI:MGI:3783374)
Organism: Mus musculus
Type: Gene Ontology causal activity model

Annotated activities:
- Mir466f-4 acts causally upstream of or within cellular response to amino acid stimulus (occurs in liver) [direct assay: PMID 20548288]